MNXR172302: carboxylesterase

Reaction: Palmityl oleate + H2O = (9Z)-octadecenoate + hexadecan-1-ol
Not balanced or not checked.
Compounds:
- Palmityl oleate (MNXM1099752; sabiorkM:30244)
- H2O (WATER; mnx:WATER), H2O, charge 0, SMILES [H]O[H]
- (9Z)-octadecenoate (MNXM1364393; chebi:30823), C18H33O2, charge -1, SMILES CCCCCCCC/C=C\CCCCCCCC(=O)[O-]
- hexadecan-1-ol (MNXM1370881; chebi:16125), C16H34O, charge 0, SMILES CCCCCCCCCCCCCCCCO
EC numbers: 3.1.1.1 (carboxylesterase)

The same reaction in each source database:
- SABIO-RK 14438: H2O + Palmityl oleate = Oleate + 1-Hexadecanol
